Isoflurane (part 1 of 2)
Mus musculus, Comparative Toxicogenomics Database, MeSH D007530

Isoflurane results in decreased methylation of mRNA:
- Alg11, Bach2, C11ORF65, C2ORF42, Ccdc8, Cdadc1, Cnnm3, CNTNAP5, Crb2, Dsel, Eef1e1, Fam135b, Foxc1, Fzd8, Gdf11, Gfod1, Gga2, Gpr21, Ids, Ifit3, Incenp, Kbtbd3, Ldlrap1, Megf10, Msmo1, Mx1, Pcdhga2, Pdcd4, Pianp, Pipox, Pkig, Rnf34, Rps27, Sh3kbp1, Sipa1l2, Slc66a1, Srpk1, Surf4, Zbtb8os, ZNF420, Zfp655 (PMID 35249202)

Isoflurane results in increased methylation of mRNA:
- Adam1a, Arfgap3, Cd83, Ctdp1, Dstn, Foxred2, Galnt7, Gpr161, H2bc11, Hyal3, Ino80, Kcnj6, Mcm3ap, Nkx1-1, Nr2f6, Nrk, Ovgp1, Pabpn1l, Pcdhga9, Pgf, Polr3k, Stard6, Ung, Usp54, Vps45, Zfp354a (PMID 35249202)

Isoflurane results in increased expression of protein:
- Ahcyl2, Arhgap35, Bmp7, Prickle2, Puf60, Ralb, Serpine2, Sf3b4, Strn3, Tmem9b, Cnot12, Tpm4, Tprg1l, Trappc2l, Uba3 (PMID 35249202)
- Hmox1, Nfe2l2, Nqo1 (PMID 32663520)
- Il18, Nlrp3, Pycard (PMID 35187972)
- Il1b, Il6, Tnf (PMID 35164634)
- Hmgb1 (PMID 24747151)

Isoflurane results in decreased expression of protein:
- Alkbh5, Cdhr2, Clasp1, Cnp, Cstb, Dctn5, Fn3krp, Fto, Gss, H2BC17, Hcn1, Lamp5, Mag, Mettl3, Pip4k2a, Sar1a, Sdf2, Sel1l, Spryd4, Tsfm (PMID 35249202)
- Camp, Cfl1 (PMID 18382663)
- Il6, Tnf (PMID 17414419)
- Itgam (PMID 28003439)

Isoflurane results in increased activity of protein:
- Casp3, Casp8, Casp9 (PMID 23922164)
- Alad, Hmox1 (PMID 16309571)
- Gabra1 (PMID 16807363)

Isoflurane results in increased expression of mRNA:
- Hmox1, Nqo1 (PMID 32663520)
- Meg3 (PMID 35164634)
- Nfe2l2 (PMID 33508982)
- S100a9 (PMID 24747151)

Isoflurane results in decreased activity of protein:
- Cat, Sod2 (PMID 23922164)
- Bche (PMID 11929041)

Isoflurane results in decreased expression of mRNA:
- Icam1, Il1b, Tnf (PMID 17414419)

Isoflurane results in increased cleavage of protein:
- Casp1, Gsdmd (PMID 35187972)

Isoflurane results in decreased phosphorylation of protein:
- Akt1 (PMID 34553399)

Interactions in context:
- fraxetin inhibits the reaction [Isoflurane results in decreased phosphorylation of AKT1 protein] (PMID 34553399)
- 2-(1,3-benzodioxol-5-yl)-N-(5-methyl-4-(1-(2-methylbenzoyl)-2,3-dihydroindol-5-yl)-1,3-thiazol-2-yl)acetamide inhibits the reaction [Isoflurane inhibits the reaction [[Glucose deficiency co-treated with Oxygen deficiency] results in increased expression of BAX mRNA]] (PMID 33508982)
- 2-(1,3-benzodioxol-5-yl)-N-(5-methyl-4-(1-(2-methylbenzoyl)-2,3-dihydroindol-5-yl)-1,3-thiazol-2-yl)acetamide inhibits the reaction [Isoflurane inhibits the reaction [[Glucose deficiency co-treated with Oxygen deficiency] results in increased expression of BAX protein]] (PMID 33508982)
- Isoflurane inhibits the reaction [2-(1,3-benzodioxol-5-yl)-N-(5-methyl-4-(1-(2-methylbenzoyl)-2,3-dihydroindol-5-yl)-1,3-thiazol-2-yl)acetamide promotes the reaction [[Glucose deficiency co-treated with Oxygen deficiency] results in increased expression of BAX mRNA]] (PMID 33508982)
- Isoflurane inhibits the reaction [2-(1,3-benzodioxol-5-yl)-N-(5-methyl-4-(1-(2-methylbenzoyl)-2,3-dihydroindol-5-yl)-1,3-thiazol-2-yl)acetamide promotes the reaction [[Glucose deficiency co-treated with Oxygen deficiency] results in increased expression of BAX protein]] (PMID 33508982)
- Isoflurane inhibits the reaction [[Glucose deficiency co-treated with Oxygen deficiency] results in increased expression of BAX mRNA] (PMID 33508982)
- Isoflurane inhibits the reaction [[Glucose deficiency co-treated with Oxygen deficiency] results in increased expression of BAX protein] (PMID 33508982)
- 2-(1,3-benzodioxol-5-yl)-N-(5-methyl-4-(1-(2-methylbenzoyl)-2,3-dihydroindol-5-yl)-1,3-thiazol-2-yl)acetamide inhibits the reaction [Isoflurane inhibits the reaction [[Glucose deficiency co-treated with Oxygen deficiency] results in decreased expression of BCL2 mRNA]] (PMID 33508982)
- 2-(1,3-benzodioxol-5-yl)-N-(5-methyl-4-(1-(2-methylbenzoyl)-2,3-dihydroindol-5-yl)-1,3-thiazol-2-yl)acetamide inhibits the reaction [Isoflurane inhibits the reaction [[Glucose deficiency co-treated with Oxygen deficiency] results in decreased expression of BCL2 protein]] (PMID 33508982)
- Isoflurane inhibits the reaction [2-(1,3-benzodioxol-5-yl)-N-(5-methyl-4-(1-(2-methylbenzoyl)-2,3-dihydroindol-5-yl)-1,3-thiazol-2-yl)acetamide promotes the reaction [[Glucose deficiency co-treated with Oxygen deficiency] results in decreased expression of BCL2 mRNA]] (PMID 33508982)
- Isoflurane inhibits the reaction [2-(1,3-benzodioxol-5-yl)-N-(5-methyl-4-(1-(2-methylbenzoyl)-2,3-dihydroindol-5-yl)-1,3-thiazol-2-yl)acetamide promotes the reaction [[Glucose deficiency co-treated with Oxygen deficiency] results in decreased expression of BCL2 protein]] (PMID 33508982)
- Isoflurane inhibits the reaction [[Glucose deficiency co-treated with Oxygen deficiency] results in decreased expression of BCL2 mRNA] (PMID 33508982)
- Isoflurane inhibits the reaction [[Glucose deficiency co-treated with Oxygen deficiency] results in decreased expression of BCL2 protein] (PMID 33508982)
- N-(1,2,3,5,6,7-hexahydro-S-indacen-4-ylcarbamoyl)-4-(2-hydroxy-2-propanyl)-2-furansulfonamide inhibits the reaction [Isoflurane results in increased cleavage of CASP1 protein] (PMID 35187972)
- SETD7 protein affects the reaction [Isoflurane results in increased cleavage of CASP1 protein] (PMID 35187972)
- 2-(1,3-benzodioxol-5-yl)-N-(5-methyl-4-(1-(2-methylbenzoyl)-2,3-dihydroindol-5-yl)-1,3-thiazol-2-yl)acetamide inhibits the reaction [Isoflurane inhibits the reaction [[Glucose deficiency co-treated with Oxygen deficiency] results in increased cleavage of CASP3 protein]] (PMID 33508982)
- 2-(1,3-benzodioxol-5-yl)-N-(5-methyl-4-(1-(2-methylbenzoyl)-2,3-dihydroindol-5-yl)-1,3-thiazol-2-yl)acetamide inhibits the reaction [Isoflurane inhibits the reaction [[Glucose deficiency co-treated with Oxygen deficiency] results in increased expression of CASP3 mRNA]] (PMID 33508982)
- Isoflurane inhibits the reaction [2-(1,3-benzodioxol-5-yl)-N-(5-methyl-4-(1-(2-methylbenzoyl)-2,3-dihydroindol-5-yl)-1,3-thiazol-2-yl)acetamide promotes the reaction [[Glucose deficiency co-treated with Oxygen deficiency] results in increased cleavage of CASP3 protein]] (PMID 33508982)
- Isoflurane inhibits the reaction [2-(1,3-benzodioxol-5-yl)-N-(5-methyl-4-(1-(2-methylbenzoyl)-2,3-dihydroindol-5-yl)-1,3-thiazol-2-yl)acetamide promotes the reaction [[Glucose deficiency co-treated with Oxygen deficiency] results in increased expression of CASP3 mRNA]] (PMID 33508982)
- Isoflurane inhibits the reaction [[Glucose deficiency co-treated with Oxygen deficiency] results in increased cleavage of CASP3 protein] (PMID 33508982)
- Isoflurane inhibits the reaction [[Glucose deficiency co-treated with Oxygen deficiency] results in increased expression of CASP3 mRNA] (PMID 33508982)
- Resveratrol inhibits the reaction [Isoflurane results in increased activity of CASP3 protein] (PMID 23922164)
- Resveratrol inhibits the reaction [Isoflurane results in increased activity of CASP8 protein] (PMID 23922164)
- Resveratrol inhibits the reaction [Isoflurane results in increased activity of CASP9 protein] (PMID 23922164)
- NFE2L2 protein affects the reaction [trilobatin inhibits the reaction [Isoflurane results in decreased activity of CAT protein]] (PMID 32663520)
- Resveratrol inhibits the reaction [Isoflurane results in decreased activity of CAT protein] (PMID 23922164)
- trilobatin inhibits the reaction [Isoflurane results in decreased activity of CAT protein] (PMID 32663520)
- Isoflurane inhibits the reaction [Lipopolysaccharides results in increased expression of CXCL1 protein] (PMID 16508399)
- GABRA4 affects the susceptibility to Isoflurane (PMID 19923508)
- [Isoflurane co-treated with Nitrous Oxide] affects the expression of GABRA4 mRNA (PMID 16733821)
- SETD7 protein affects the reaction [Isoflurane results in increased cleavage of GSDMD protein] (PMID 35187972)
- trilobatin promotes the reaction [Isoflurane results in increased expression of HMOX1 mRNA] (PMID 32663520)
- trilobatin promotes the reaction [Isoflurane results in increased expression of HMOX1 protein] (PMID 32663520)
- Isoflurane promotes the reaction [HTT protein mutant form binds to HTT protein mutant form] (PMID 21059370)
- xestospongin C inhibits the reaction [Isoflurane promotes the reaction [HTT protein mutant form binds to HTT protein mutant form]] (PMID 21059370)
- Isoflurane inhibits the reaction [ITGAL protein binds to ICAM1 protein] (PMID 28003439)
- Isoflurane inhibits the reaction [ITGAM protein binds to ICAM1 protein] (PMID 28003439)
- N-(1,2,3,5,6,7-hexahydro-S-indacen-4-ylcarbamoyl)-4-(2-hydroxy-2-propanyl)-2-furansulfonamide inhibits the reaction [Isoflurane results in increased expression of IL18 protein] (PMID 35187972)
- SETD7 protein affects the reaction [Isoflurane results in increased expression of IL18 protein] (PMID 35187972)
- MEG3 mRNA affects the reaction [Isoflurane results in increased expression of IL1B protein] (PMID 35164634)
- N-(1,2,3,5,6,7-hexahydro-S-indacen-4-ylcarbamoyl)-4-(2-hydroxy-2-propanyl)-2-furansulfonamide inhibits the reaction [Isoflurane results in increased expression of IL1B protein] (PMID 35187972)
- SETD7 protein affects the reaction [Isoflurane results in increased expression of IL1B protein] (PMID 35187972)
- MEG3 mRNA affects the reaction [Isoflurane results in increased expression of IL6 protein] (PMID 35164634)
- SETD7 protein affects the reaction [Isoflurane results in increased expression of IL6 protein] (PMID 35187972)
- MEG3 mRNA affects the reaction [Isoflurane results in increased expression of TNF protein] (PMID 35164634)
- 2-(1,3-benzodioxol-5-yl)-N-(5-methyl-4-(1-(2-methylbenzoyl)-2,3-dihydroindol-5-yl)-1,3-thiazol-2-yl)acetamide inhibits the reaction [Isoflurane inhibits the reaction [[Glucose deficiency co-treated with Oxygen deficiency] results in decreased expression of NFE2L2 mRNA]] (PMID 33508982)
- 2-(1,3-benzodioxol-5-yl)-N-(5-methyl-4-(1-(2-methylbenzoyl)-2,3-dihydroindol-5-yl)-1,3-thiazol-2-yl)acetamide inhibits the reaction [Isoflurane inhibits the reaction [[Glucose deficiency co-treated with Oxygen deficiency] results in decreased expression of NFE2L2 protein]] (PMID 33508982)
- 2-(1,3-benzodioxol-5-yl)-N-(5-methyl-4-(1-(2-methylbenzoyl)-2,3-dihydroindol-5-yl)-1,3-thiazol-2-yl)acetamide inhibits the reaction [Isoflurane results in increased expression of NFE2L2 mRNA] (PMID 33508982)
- 2-(1,3-benzodioxol-5-yl)-N-(5-methyl-4-(1-(2-methylbenzoyl)-2,3-dihydroindol-5-yl)-1,3-thiazol-2-yl)acetamide inhibits the reaction [Isoflurane results in increased expression of NFE2L2 protein] (PMID 33508982)
- Isoflurane inhibits the reaction [2-(1,3-benzodioxol-5-yl)-N-(5-methyl-4-(1-(2-methylbenzoyl)-2,3-dihydroindol-5-yl)-1,3-thiazol-2-yl)acetamide promotes the reaction [[Glucose deficiency co-treated with Oxygen deficiency] results in decreased expression of NFE2L2 mRNA]] (PMID 33508982)
- Isoflurane inhibits the reaction [2-(1,3-benzodioxol-5-yl)-N-(5-methyl-4-(1-(2-methylbenzoyl)-2,3-dihydroindol-5-yl)-1,3-thiazol-2-yl)acetamide promotes the reaction [[Glucose deficiency co-treated with Oxygen deficiency] results in decreased expression of NFE2L2 protein]] (PMID 33508982)
- Isoflurane inhibits the reaction [2-(1,3-benzodioxol-5-yl)-N-(5-methyl-4-(1-(2-methylbenzoyl)-2,3-dihydroindol-5-yl)-1,3-thiazol-2-yl)acetamide results in decreased expression of NFE2L2 mRNA] (PMID 33508982)
- Isoflurane inhibits the reaction [2-(1,3-benzodioxol-5-yl)-N-(5-methyl-4-(1-(2-methylbenzoyl)-2,3-dihydroindol-5-yl)-1,3-thiazol-2-yl)acetamide results in decreased expression of NFE2L2 protein] (PMID 33508982)
- Isoflurane inhibits the reaction [[Glucose deficiency co-treated with Oxygen deficiency] results in decreased expression of NFE2L2 mRNA] (PMID 33508982)
- Isoflurane inhibits the reaction [[Glucose deficiency co-treated with Oxygen deficiency] results in decreased expression of NFE2L2 protein] (PMID 33508982)
- trilobatin promotes the reaction [Isoflurane results in increased expression of NFE2L2 protein] (PMID 32663520)
- N-(1,2,3,5,6,7-hexahydro-S-indacen-4-ylcarbamoyl)-4-(2-hydroxy-2-propanyl)-2-furansulfonamide inhibits the reaction [Isoflurane results in increased expression of NLRP3 protein] (PMID 35187972)
- SETD7 protein affects the reaction [Isoflurane results in increased expression of NLRP3 protein] (PMID 35187972)
- trilobatin promotes the reaction [Isoflurane results in increased expression of NQO1 mRNA] (PMID 32663520)
- trilobatin promotes the reaction [Isoflurane results in increased expression of NQO1 protein] (PMID 32663520)
- N-(1,2,3,5,6,7-hexahydro-S-indacen-4-ylcarbamoyl)-4-(2-hydroxy-2-propanyl)-2-furansulfonamide inhibits the reaction [Isoflurane results in increased expression of PYCARD protein] (PMID 35187972)
- SETD7 protein affects the reaction [Isoflurane results in increased expression of PYCARD protein] (PMID 35187972)
- SETD7 protein affects the reaction [Isoflurane results in increased expression of TNF protein] (PMID 35187972)
- Resveratrol inhibits the reaction [Isoflurane results in decreased activity of SOD2 protein] (PMID 23922164)

Effects on cell and tissue processes:
- Isoflurane affects activation of cysteine-type endopeptidase activity involved in apoptotic process, in Neurons, Cells, Cultured (PMID 23922164)
- Resveratrol inhibits the reaction [Isoflurane affects activation of cysteine-type endopeptidase activity involved in apoptotic process], in Neurons, Cells, Cultured (PMID 23922164)
- Isoflurane results in decreased anesthesia-resistant memory, in Brain (PMID 20966663)
- L 655,708 inhibits the reaction [Isoflurane results in decreased anesthesia-resistant memory], in Brain (PMID 20966663)
- 2-(1,3-benzodioxol-5-yl)-N-(5-methyl-4-(1-(2-methylbenzoyl)-2,3-dihydroindol-5-yl)-1,3-thiazol-2-yl)acetamide inhibits the reaction [Isoflurane inhibits the reaction [[Glucose deficiency co-treated with Oxygen deficiency] results in increased apoptotic process]], in Cerebral Cortex, Neurons, Cells, Cultured (PMID 33508982)
- Isoflurane inhibits the reaction [2-(1,3-benzodioxol-5-yl)-N-(5-methyl-4-(1-(2-methylbenzoyl)-2,3-dihydroindol-5-yl)-1,3-thiazol-2-yl)acetamide promotes the reaction [[Glucose deficiency co-treated with Oxygen deficiency] results in increased apoptotic process]], in Cerebral Cortex, Neurons, Cells, Cultured (PMID 33508982)
- Isoflurane inhibits the reaction [[Glucose deficiency co-treated with Oxygen deficiency] results in increased apoptotic process], in Cerebral Cortex, Neurons, Cells, Cultured (PMID 33508982)
- Isoflurane results in increased apoptotic process, in Hippocampus, Neurons, Cell Line, Transformed (PMID 32663520, 35164634)
- Isoflurane results in increased apoptotic process, in Hippocampus, Neurons (PMID 35187972)
- MEG3 mRNA affects the reaction [Isoflurane results in increased apoptotic process], in Hippocampus, Neurons, Cell Line, Transformed (PMID 35164634)
- NFE2L2 protein affects the reaction [trilobatin inhibits the reaction [Isoflurane results in increased apoptotic process]], in Hippocampus, Neurons, Cell Line, Transformed (PMID 32663520)
- SETD7 protein affects the reaction [Isoflurane results in increased apoptotic process], in Hippocampus, Neurons (PMID 35187972)
- trilobatin inhibits the reaction [Isoflurane results in increased apoptotic process], in Hippocampus, Neurons, Cell Line, Transformed (PMID 32663520)
- 2-(1,3-benzodioxol-5-yl)-N-(5-methyl-4-(1-(2-methylbenzoyl)-2,3-dihydroindol-5-yl)-1,3-thiazol-2-yl)acetamide inhibits the reaction [Isoflurane inhibits the reaction [[Glucose deficiency co-treated with Oxygen deficiency] results in decreased cellular metabolic process]], in Cerebral Cortex, Neurons, Cells, Cultured, Extracellular Fluid (PMID 33508982)
- Isoflurane inhibits the reaction [2-(1,3-benzodioxol-5-yl)-N-(5-methyl-4-(1-(2-methylbenzoyl)-2,3-dihydroindol-5-yl)-1,3-thiazol-2-yl)acetamide promotes the reaction [[Glucose deficiency co-treated with Oxygen deficiency] results in decreased cellular metabolic process]], in Cerebral Cortex, Neurons, Cells, Cultured, Extracellular Fluid (PMID 33508982)
- Isoflurane inhibits the reaction [[Glucose deficiency co-treated with Oxygen deficiency] results in decreased cellular metabolic process], in Cerebral Cortex, Neurons, Cells, Cultured, Extracellular Fluid (PMID 33508982)
- Isoflurane results in decreased cellular metabolic process, in Hippocampus, Neurons, Cell Line, Transformed (PMID 32663520, 35164634)
- MEG3 mRNA affects the reaction [Isoflurane results in decreased cellular metabolic process], in Hippocampus, Neurons, Cell Line, Transformed (PMID 35164634)
